One subsystem of iAF987, a genome-scale metabolic model of Geobacter metallireducens GS-15: 48 reactions and 38 genes.

- 3-Oxooctadecanoyl-CoA + CoA <-> Acetyl-CoA + Palmitoyl-CoA (n-C16:0CoA) in the cytosol. Acetyl-CoA acyltransferase (hexadecanoyl-CoA), (r), encoded by bamN or Gmet_0144 or Gmet_2197 or Gmet_2213 or Gmet_2268 or Gmet_1719 or Gmet_3302.
- 2 Acetyl-CoA <-> Acetoacetyl-CoA + CoA in the cytosol. Acetyl-CoA C-acetyltransferase (EC 2.3.1.9), encoded by Gmet_2213 or Gmet_1719 or Gmet_0144 or Gmet_2197 or Gmet_2268 or bamN or Gmet_3302.
- Acetoacetyl-CoA + H+ + NADH <-> (S)-3-Hydroxybutanoyl-CoA + NAD+ in the cytosol. 3-hydroxyacyl-CoA dehydrogenase (acetoacetyl-CoA) (EC 1.1.1.35), encoded by Gmet_2203 or Gmet_1717 or Gmet_2072 or Gmet_2269.
- (S)-3-Hydroxybutanoyl-CoA <-> Crotonoyl-CoA + H2O in the cytosol. 3-hydroxyacyl-CoA dehydratase (3-hydroxybutanoyl-CoA) (EC 4.2.1.150, 4.2.1.17, 4.2.1.55), encoded by Gmet_1716 or Gmet_2071 or Gmet_2196 or Gmet_2224 or Gmet_2057 or Gmet_1572 or Gmet_2207 or Gmet_3305 or Gmet_2212 or Gmet_2195 or Gmet_3284 or Gmet_1575 or Gmet_2204.
- Butanoyl-CoA + FAD <-> Crotonoyl-CoA + FADH2 in the cytosol. Acyl-CoA dehydrogenase (butanoyl-CoA) (EC 1.3.99.3, 1.3.8.1, 1.3.99.-, 1.3.3.6, 1.3.8.7), encoded by Gmet_1715 or Gmet_2199 or Gmet_1710 or Gmet_3306 or Gmet_3307 or Gmet_2198 or Gmet_2270 or Gmet_2211.
- Acetyl-CoA + Butanoyl-CoA <-> 3-Oxohexanoyl-CoA + CoA in the cytosol. Acetyl-CoA C-acyltransferase (butanoyl-CoA) (r) (EC 2.3.1.9, 2.3.1.16), encoded by bamN or Gmet_0144 or Gmet_2197 or Gmet_2213 or Gmet_2268 or Gmet_1719 or Gmet_3302.
- 3-Oxohexanoyl-CoA + H+ + NADH <-> (S)-3-Hydroxyhexanoyl-CoA + NAD+ in the cytosol. 3-hydroxyacyl-CoA dehydrogenase (3-oxohexanoyl-CoA) (EC 1.1.1.35, 1.1.1.211), encoded by Gmet_2203 or Gmet_1717 or Gmet_2072 or Gmet_2269.
- (S)-3-Hydroxyhexanoyl-CoA <-> H2O + Trans-Hex-2-enoyl-CoA in the cytosol. 3-hydroxyacyl-CoA dehydratase (3-hydroxyhexanoyl-CoA) (EC 4.2.1.17, 4.2.1.74), encoded by Gmet_1716 or Gmet_2204 or Gmet_2196 or Gmet_1572 or Gmet_3284 or Gmet_2071 or Gmet_2207 or Gmet_2195 or Gmet_2212 or Gmet_2224 or Gmet_2057 or Gmet_3305 or Gmet_1575.
- FAD + Hexanoyl-CoA (n-C6:0CoA) <-> FADH2 + Trans-Hex-2-enoyl-CoA in the cytosol. Acyl-CoA dehydrogenase (hexanoyl-CoA) (EC 1.3.99.3), encoded by Gmet_1715 or Gmet_2199 or Gmet_1710 or Gmet_3306 or Gmet_3307 or Gmet_2198 or Gmet_2270 or Gmet_2211.
- Acetyl-CoA + Hexanoyl-CoA (n-C6:0CoA) <-> 3-Oxooctanoyl-CoA + CoA in the cytosol. Acetyl-CoA C-acyltransferase (hexanoyl-CoA) (r) (EC 2.3.1.9), encoded by bamN or Gmet_0144 or Gmet_2197 or Gmet_2213 or Gmet_2268 or Gmet_1719 or Gmet_3302.
- 3-Oxooctanoyl-CoA + H+ + NADH <-> (S)-3-Hydroxyoctanoyl-CoA + NAD+ in the cytosol. 3-hydroxyacyl-CoA dehydrogenase (3-oxooctanoyl-CoA) (EC 1.1.1.35, 1.1.1.211), encoded by Gmet_2203 or Gmet_1717 or Gmet_2072 or Gmet_2269.
- (S)-3-Hydroxyoctanoyl-CoA <-> H2O + Trans-Oct-2-enoyl-CoA in the cytosol. 3-hydroxyacyl-CoA dehydratase (3-hydroxyoctanoyl-CoA) (EC 4.2.1.17, 4.2.1.74), encoded by Gmet_1716 or Gmet_2204 or Gmet_2196 or Gmet_1572 or Gmet_3284 or Gmet_2071 or Gmet_2207 or Gmet_2195 or Gmet_2212 or Gmet_2224 or Gmet_2057 or Gmet_3305 or Gmet_1575.
- FAD + Octanoyl-CoA (n-C8:0CoA) <-> FADH2 + Trans-Oct-2-enoyl-CoA in the cytosol. Acyl-CoA dehydrogenase (octanoyl-CoA) (EC 1.3.99.3, 1.3.99.-, 1.3.3.6, 1.3.8.8, 1.3.8.7), encoded by Gmet_1715 or Gmet_2199 or Gmet_1710 or Gmet_3306 or Gmet_3307 or Gmet_2198 or Gmet_2270 or Gmet_2211.
- Acetyl-CoA + Octanoyl-CoA (n-C8:0CoA) <-> 3-Oxodecanoyl-CoA + CoA in the cytosol. Acetyl-CoA C-acyltransferase (octanoyl-CoA) (r) (EC 2.3.1.9, 2.3.1.16), encoded by bamN or Gmet_0144 or Gmet_2197 or Gmet_2213 or Gmet_2268 or Gmet_1719 or Gmet_3302.
- 3-Oxodecanoyl-CoA + H+ + NADH <-> (S)-3-Hydroxydecanoyl-CoA + NAD+ in the cytosol. 3-hydroxyacyl-CoA dehydrogenase (3-oxodecanoyl-CoA) (EC 1.1.1.35, 1.1.1.211), encoded by Gmet_2203 or Gmet_1717 or Gmet_2072 or Gmet_2269.
- (S)-3-Hydroxydecanoyl-CoA <-> Trans-Dec-2-enoyl-CoA + H2O in the cytosol. 3-hydroxyacyl-CoA dehydratase (3-hydroxydecanoyl-CoA) (EC 4.2.1.17, 4.2.1.74), encoded by Gmet_1716 or Gmet_2204 or Gmet_2196 or Gmet_1572 or Gmet_3284 or Gmet_2071 or Gmet_2207 or Gmet_2195 or Gmet_2212 or Gmet_2224 or Gmet_2057 or Gmet_3305 or Gmet_1575.
- Decanoyl-CoA (n-C10:0CoA) + FAD <-> Trans-Dec-2-enoyl-CoA + FADH2 in the cytosol. Acyl-CoA dehydrogenase (decanoyl-CoA) (EC 1.3.99.3), encoded by Gmet_1715 or Gmet_2199 or Gmet_1710 or Gmet_3306 or Gmet_3307 or Gmet_2198 or Gmet_2270 or Gmet_2211.
- Acetyl-CoA + Decanoyl-CoA (n-C10:0CoA) <-> 3-Oxododecanoyl-CoA + CoA in the cytosol. Acetyl-CoA C-acyltransferase (decanoyl-CoA) (r) (EC 2.3.1.9), encoded by bamN or Gmet_0144 or Gmet_2197 or Gmet_2213 or Gmet_2268 or Gmet_1719 or Gmet_3302.
- 3-Oxododecanoyl-CoA + H+ + NADH <-> (S)-3-Hydroxydodecanoyl-CoA + NAD+ in the cytosol. 3-hydroxyacyl-CoA dehydrogenase (3-oxododecanoyl-CoA) (EC 1.1.1.35, 1.1.1.211), encoded by Gmet_2203 or Gmet_1717 or Gmet_2072 or Gmet_2269.
- (S)-3-Hydroxydodecanoyl-CoA <-> Trans-Dodec-2-enoyl-CoA + H2O in the cytosol. 3-hydroxyacyl-CoA dehydratase (3-hydroxydodecanoyl-CoA) (EC 4.2.1.17, 4.2.1.74), encoded by Gmet_1716 or Gmet_2071 or Gmet_2196 or Gmet_2224 or Gmet_2057 or Gmet_1572 or Gmet_2207 or Gmet_3305 or Gmet_2212 or Gmet_2195 or Gmet_3284 or Gmet_1575 or Gmet_2204.
- Dodecanoyl-CoA (n-C12:0CoA) + FAD <-> Trans-Dodec-2-enoyl-CoA + FADH2 in the cytosol. Acyl-CoA dehydrogenase (dodecanoyl-CoA) (EC 1.3.99.3, 1.3.99.-, 1.3.3.6, 1.3.8.8, 1.3.8.7), encoded by Gmet_1715 or Gmet_2199 or Gmet_1710 or Gmet_3306 or Gmet_3307 or Gmet_2198 or Gmet_2270 or Gmet_2211.
- Acetyl-CoA + Dodecanoyl-CoA (n-C12:0CoA) <-> 3-Oxotetradecanoyl-CoA + CoA in the cytosol. Acetyl-CoA C-acyltransferase (dodecanoyl-CoA) (r) (EC 2.3.1.9, 2.3.1.16), encoded by bamN or Gmet_0144 or Gmet_2197 or Gmet_2213 or Gmet_2268 or Gmet_1719 or Gmet_3302.
- 3-Oxotetradecanoyl-CoA + H+ + NADH <-> (S)-3-Hydroxytetradecanoyl-CoA + NAD+ in the cytosol. 3-hydroxyacyl-CoA dehydrogenase (3-oxotetradecanoyl-CoA) (EC 1.1.1.35, 1.1.1.211), encoded by Gmet_2203 or Gmet_1717 or Gmet_2072 or Gmet_2269.
- (S)-3-Hydroxytetradecanoyl-CoA <-> H2O + Trans-Tetradec-2-enoyl-CoA in the cytosol. 3-hydroxyacyl-CoA dehydratase (3-hydroxytetradecanoyl-CoA) (EC 4.2.1.17, 4.2.1.74), encoded by Gmet_1716 or Gmet_2204 or Gmet_2196 or Gmet_1572 or Gmet_3284 or Gmet_2071 or Gmet_2207 or Gmet_2195 or Gmet_2212 or Gmet_2224 or Gmet_2057 or Gmet_3305 or Gmet_1575.
- FAD + Tetradecanoyl-CoA (n-C14:0CoA) <-> FADH2 + Trans-Tetradec-2-enoyl-CoA in the cytosol. Acyl-CoA dehydrogenase (tetradecanoyl-CoA) (EC 1.3.99.3, 1.3.8.9, 1.3.99.-, 1.3.3.6, 1.3.8.8, 1.3.8.7), encoded by Gmet_1715 or Gmet_2199 or Gmet_1710 or Gmet_3306 or Gmet_3307 or Gmet_2198 or Gmet_2270 or Gmet_2211.
- Tetradecenoyl-CoA (n-C14:1CoA) <-> Trans-Tetradec-2-enoyl-CoA in the cytosol. 3-cis-2-trans-enoyl-CoA isomerase (EC 5.3.3.8), encoded by Gmet_1716 or Gmet_2071 or Gmet_1572 or Gmet_2207 or Gmet_3305 or Gmet_2212 or Gmet_2195 or Gmet_3284 or Gmet_1575 or Gmet_2204 or Gmet_2196 or Gmet_2224 or Gmet_2057.
- Acetyl-CoA + Tetradecanoyl-CoA (n-C14:0CoA) <-> 3-Oxohexadecanoyl-CoA + CoA in the cytosol. Acetyl-CoA C-acyltransferase (tetradecanoyl-CoA) (r) (EC 2.3.1.9, 2.3.1.16, 2.3.1.155), encoded by bamN or Gmet_0144 or Gmet_2197 or Gmet_2213 or Gmet_2268 or Gmet_1719 or Gmet_3302.
- 3-Oxohexadecanoyl-CoA + H+ + NADH <-> (S)-3-Hydroxyhexadecanoyl-CoA + NAD+ in the cytosol. 3-hydroxyacyl-CoA dehydrogenase (3-oxohexadecanoyl-CoA) (EC 1.1.1.35, 1.1.1.211), encoded by Gmet_2203 or Gmet_1717 or Gmet_2072 or Gmet_2269.
- (S)-3-Hydroxyhexadecanoyl-CoA <-> H2O + Trans-Hexadec-2-enoyl-CoA in the cytosol. 3-hydroxyacyl-CoA dehydratase (3-hydroxyhexadecanoyl-CoA) (EC 4.2.1.17, 4.2.1.74), encoded by Gmet_1716 or Gmet_2204 or Gmet_2196 or Gmet_1572 or Gmet_3284 or Gmet_2071 or Gmet_2207 or Gmet_2195 or Gmet_2212 or Gmet_2224 or Gmet_2057 or Gmet_3305 or Gmet_1575.
- FAD + Palmitoyl-CoA (n-C16:0CoA) <-> FADH2 + Trans-Hexadec-2-enoyl-CoA in the cytosol. Acyl-CoA dehydrogenase (hexadecanoyl-CoA) (EC 1.3.99.3, 1.3.8.9, 1.3.99.-, 1.3.3.6, 1.3.8.8, 1.3.8.7), encoded by Gmet_1715 or Gmet_2199 or Gmet_1710 or Gmet_3306 or Gmet_3307 or Gmet_2198 or Gmet_2270 or Gmet_2211.
- Hexadecenoyl-CoA (n-C16:1CoA) <-> Trans-Hexadec-2-enoyl-CoA in the cytosol. 3-cis-2-trans-enoyl-CoA isomerase (EC 5.3.3.8), encoded by Gmet_1716 or Gmet_2071 or Gmet_1572 or Gmet_2207 or Gmet_3305 or Gmet_2212 or Gmet_2195 or Gmet_3284 or Gmet_1575 or Gmet_2204 or Gmet_2196 or Gmet_2224 or Gmet_2057.
- Acetyl-CoA + Propanoyl-CoA <-> 3-Ocopentanoyl-CoA + CoA in the cytosol. Acetyl-CoA C-acyltransferase (3-oxovaleryl-CoA), encoded by bamN or Gmet_0144 or Gmet_2197 or Gmet_2213 or Gmet_2268 or Gmet_1719 or Gmet_3302.
- 3-Ocopentanoyl-CoA + H+ + NADH <-> 3-Hydroxypentoyl-CoA + NAD+ in the cytosol. 3-hydroxyacyl-CoA dehydrogenase (3-hydroxyacyl-CoA dehydrogenase (3-oxovaleryl-CoA)), encoded by Gmet_2203 or Gmet_1717 or Gmet_2269 or Gmet_2072.
- 3-Hydroxypentoyl-CoA <-> H2O + Pent-2-enoyl-CoA in the cytosol. 3-hydroxyacyl-CoA dehydratase (3-hydroxypentanoyl-CoA), encoded by Gmet_1716 or Gmet_2071 or Gmet_2196 or Gmet_2224 or Gmet_2057 or Gmet_1572 or Gmet_2207 or Gmet_3305 or Gmet_2212 or Gmet_2195 or Gmet_3284 or Gmet_1575 or Gmet_2204.
- ATP [cytosol] + CoA [cytosol] + Decanoate (n-C10:0) [periplasm] + H+ [periplasm] -> AMP [cytosol] + Decanoyl-CoA (n-C10:0CoA) [cytosol] + H+ [cytosol] + Diphosphate [cytosol]. Fatty-acid-CoA ligase (decanoate transport via vectoral Co-A coupling), encoded by Gmet_0256 or Gmet_2229 or Gmet_2692 or Gmet_2246 or Gmet_1469 or Gmet_2252.
- ATP [cytosol] + CoA [cytosol] + Dodecanoate (n-C12:0) [periplasm] + H+ [periplasm] -> AMP [cytosol] + Dodecanoyl-CoA (n-C12:0CoA) [cytosol] + H+ [cytosol] + Diphosphate [cytosol]. Fatty-acid-CoA ligase (dodecanoate transport via vectoral Co-A coupling), encoded by Gmet_0256 or Gmet_2229 or Gmet_2692 or Gmet_2246 or Gmet_1469 or Gmet_2252.
- ATP [cytosol] + CoA [cytosol] + H+ [periplasm] + Tetradecanoate (n-C14:0) [periplasm] -> AMP [cytosol] + H+ [cytosol] + Diphosphate [cytosol] + Tetradecanoyl-CoA (n-C14:0CoA) [cytosol]. Fatty-acid-CoA ligase (tetradecanoate transport via vectoral Co-A coupling), encoded by Gmet_0256 or Gmet_2229 or Gmet_2692 or Gmet_2246 or Gmet_1469 or Gmet_2252.
- ATP [cytosol] + CoA [cytosol] + H+ [periplasm] + Tetradecenoate (n-C14:1) [periplasm] -> AMP [cytosol] + H+ [cytosol] + Diphosphate [cytosol] + Tetradecenoyl-CoA (n-C14:1CoA) [cytosol]. Fatty-acid-CoA ligase (tetradecenoate transport via vectoral Co-A coupling), encoded by Gmet_0256 or Gmet_2229 or Gmet_2692 or Gmet_2246 or Gmet_1469 or Gmet_2252.
- ATP [cytosol] + CoA [cytosol] + H+ [periplasm] + Hexadecanoate (n-C16:0) [periplasm] -> AMP [cytosol] + H+ [cytosol] + Palmitoyl-CoA (n-C16:0CoA) [cytosol] + Diphosphate [cytosol]. Fatty-acid-CoA ligase (hexadecanoate transport via vectoral Co-A coupling), encoded by Gmet_0256 or Gmet_2229 or Gmet_2692 or Gmet_2246 or Gmet_1469 or Gmet_2252.
- ATP [cytosol] + CoA [cytosol] + H+ [periplasm] + Hexadecenoate (n-C16:1) [periplasm] -> AMP [cytosol] + H+ [cytosol] + Hexadecenoyl-CoA (n-C16:1CoA) [cytosol] + Diphosphate [cytosol]. Fatty-acid-CoA ligase (hexadecenoate transport via vectoral Co-A coupling), encoded by Gmet_0256 or Gmet_2229 or Gmet_2692 or Gmet_2246 or Gmet_1469 or Gmet_2252.
- ATP [cytosol] + CoA [cytosol] + H+ [periplasm] + Octadecanoate (n-C18:0) [periplasm] -> AMP [cytosol] + H+ [cytosol] + Diphosphate [cytosol] + Stearoyl-CoA (n-C18:0CoA) [cytosol]. Fatty-acid-CoA ligase (octadecanoate transport via vectoral Co-A coupling), encoded by Gmet_0256 or Gmet_2229 or Gmet_2692 or Gmet_2246 or Gmet_1469 or Gmet_2252.
- FAD + Stearoyl-CoA (n-C18:0CoA) <-> FADH2 + Trans-Octadec-2-enoyl-CoA in the cytosol. Acyl-CoA dehydrogenase (octadecanoyl-CoA), encoded by Gmet_1715 or Gmet_2199 or Gmet_1710 or Gmet_3306 or Gmet_3307 or Gmet_2198 or Gmet_2270 or Gmet_2211.
- Octadecenoyl-CoA (n-C18:1CoA) <-> Trans-Octadec-2-enoyl-CoA in the cytosol. 3-cis-2-trans-enoyl-CoA isomerase (EC 5.3.3.8), encoded by Gmet_1716 or Gmet_2071 or Gmet_1572 or Gmet_2207 or Gmet_3305 or Gmet_2212 or Gmet_2195 or Gmet_3284 or Gmet_1575 or Gmet_2204 or Gmet_2196 or Gmet_2224 or Gmet_2057.
- (S)-3-Hydroxyoctadecanoyl-CoA <-> H2O + Trans-Octadec-2-enoyl-CoA in the cytosol. 3-hydroxyacyl-CoA dehydratase (3-hydroxyoctadecanoyl-CoA) (EC 4.2.1.134, 4.2.1.17), encoded by Gmet_1716 or Gmet_2071 or Gmet_2196 or Gmet_2224 or Gmet_2057 or Gmet_1572 or Gmet_2207 or Gmet_3305 or Gmet_2212 or Gmet_2195 or Gmet_3284 or Gmet_1575 or Gmet_2204.
- ATP [cytosol] + CoA [cytosol] + H+ [periplasm] + Octadecenoate (n-C18:1) [periplasm] -> AMP [cytosol] + H+ [cytosol] + Octadecenoyl-CoA (n-C18:1CoA) [cytosol] + Diphosphate [cytosol]. Fatty-acid-CoA ligase (octadecenoate transport via vectoral Co-A coupling), encoded by Gmet_0256 or Gmet_2229 or Gmet_2692 or Gmet_2246 or Gmet_1469 or Gmet_2252.
- ATP [cytosol] + CoA [cytosol] + H+ [periplasm] + Hexanoate (n-C6:0) [periplasm] -> AMP [cytosol] + H+ [cytosol] + Hexanoyl-CoA (n-C6:0CoA) [cytosol] + Diphosphate [cytosol]. Fatty-acid-CoA ligase (hexanoate transport via vectoral Co-A coupling), encoded by Gmet_0256 or Gmet_2229 or Gmet_2692 or Gmet_2246 or Gmet_1469 or Gmet_2252.
- ATP [cytosol] + CoA [cytosol] + H+ [periplasm] + Octanoate (n-C8:0) [periplasm] -> AMP [cytosol] + H+ [cytosol] + Octanoyl-CoA (n-C8:0CoA) [cytosol] + Diphosphate [cytosol]. Fatty-acid-CoA ligase (octanoate transport via vectoral Co-A coupling), encoded by Gmet_0256 or Gmet_2229 or Gmet_2692 or Gmet_2246 or Gmet_1469 or Gmet_2252.
- 3-Oxooctadecanoyl-CoA + H+ + NADH <-> (S)-3-Hydroxyoctadecanoyl-CoA + NAD+ in the cytosol. 3-hydroxyacyl-CoA dehydrogenase (3-oxooctadecanoyl-CoA), peroxisomal (EC 1.1.1.35), encoded by Gmet_2203 or Gmet_1717 or Gmet_2072 or Gmet_2269.

Subsystem: Membrane Lipid Metabolism